Compound: N-Acetyl-L-rhamnosamine
KEGG compound C21056
Also called: 2-Acetamido-2,6-dideoxy-L-mannopyranose

[Properties]
- Formula: C8H15NO5
- Exact mass: 205.0950
- Mol weight: 205.21

[Cross-references]
- PubChem: 254816281
- ChEBI: 181398
